Curated chemical-gene interactions, Comparative Toxicogenomics Database
Organism: Mus musculus

The compound affects the activity of protein:
- Trpm8, Trpv1 (PMID 23562495)

Compound: citronellyl acetate (MeSH C040879)
